VLDL, IDL, and LDL metabolism in plasma
The crucial roles of apolipoproteins E and C-III in apoB lipoprotein metabolism in normolipidemia and hypertriglyceridemia. Frank M. Sacks. Curr Opin Lipidol. ;26(1):56-63. PMC4371603, F3

VLDL, IDL, and LDL metabolism in plasma. Percentages indicate the percentage of flux of a lipoprotein species converted to another lipoprotein or cleared from the circulation. Width of arrows represents the amount of flux of apoB in a metabolic pathway. Arrows pointing up or down show flux pathways that are increased or decreased by dietary carbohydrate compared with unsaturated fat. +: flux pathways that are increased in hypertriglyceridemia −: flux pathways that are decreased in hypertriglyceridemia.
